NAD+ + 3-Methyl-imidazole acetaldehyde + H2O = NADH + 3-Methyl-imidazole-acetic acid ( Histidine degradation )

Organism: Homo sapiens
Source: INOH (Pathway Commons 12) MI0026917

Steps:

1. Oxidation/reduction
Reaction: NAD+ + 3-Methyl-imidazole acetaldehyde + H2O <=> 3-Methyl-imidazole-acetic acid + NADH
Compartment: cell
Enzyme or catalyst: ALDH3A1 | ALDH3B1 | ALDH1A3 | ALDH3B2
Where:
  3-Methyl-imidazole acetaldehyde = 1-methylimidazole-4-acetaldehyde
  3-Methyl-imidazole-acetic acid = 1-methyl-4-imidazoleacetic acid

Members (4): ALDH1A3, ALDH3A1, ALDH3B1, ALDH3B2